4-(5-benzo(1,3)dioxol-5-yl-4-pyridin-2-yl-1H-imidazol-2-yl)benzamide (part 96 of 119)
Homo sapiens, Comparative Toxicogenomics Database, MeSH C459179

- [NOG protein co-treated with Phenylmercuric Acetate co-treated with dorsomorphin co-treated with 4-(5-benzo(1,3)dioxol-5-yl-4-pyridin-2-yl-1H-imidazol-2-yl)benzamide] results in increased expression of SIX1 mRNA (PMID 27188386)
- [NOG protein co-treated with Phenylmercuric Acetate co-treated with dorsomorphin co-treated with 4-(5-benzo(1,3)dioxol-5-yl-4-pyridin-2-yl-1H-imidazol-2-yl)benzamide] results in increased expression of SKAP2 mRNA (PMID 27188386)
- [NOG protein co-treated with Phenylmercuric Acetate co-treated with dorsomorphin co-treated with 4-(5-benzo(1,3)dioxol-5-yl-4-pyridin-2-yl-1H-imidazol-2-yl)benzamide] results in increased expression of SLC13A4 mRNA (PMID 27188386)
- [NOG protein co-treated with Phenylmercuric Acetate co-treated with dorsomorphin co-treated with 4-(5-benzo(1,3)dioxol-5-yl-4-pyridin-2-yl-1H-imidazol-2-yl)benzamide] results in increased expression of SLC16A4 mRNA (PMID 27188386)
- [NOG protein co-treated with Phenylmercuric Acetate co-treated with dorsomorphin co-treated with 4-(5-benzo(1,3)dioxol-5-yl-4-pyridin-2-yl-1H-imidazol-2-yl)benzamide] results in increased expression of SLC16A7 mRNA (PMID 27188386)
- [NOG protein co-treated with Phenylmercuric Acetate co-treated with dorsomorphin co-treated with 4-(5-benzo(1,3)dioxol-5-yl-4-pyridin-2-yl-1H-imidazol-2-yl)benzamide] results in increased expression of SLC1A1 mRNA (PMID 27188386)
- [NOG protein co-treated with Phenylmercuric Acetate co-treated with dorsomorphin co-treated with 4-(5-benzo(1,3)dioxol-5-yl-4-pyridin-2-yl-1H-imidazol-2-yl)benzamide] results in increased expression of SLC1A4 mRNA (PMID 27188386)
- [NOG protein co-treated with Phenylmercuric Acetate co-treated with dorsomorphin co-treated with 4-(5-benzo(1,3)dioxol-5-yl-4-pyridin-2-yl-1H-imidazol-2-yl)benzamide] results in increased expression of SLC20A2 mRNA (PMID 27188386)
- [NOG protein co-treated with Phenylmercuric Acetate co-treated with dorsomorphin co-treated with 4-(5-benzo(1,3)dioxol-5-yl-4-pyridin-2-yl-1H-imidazol-2-yl)benzamide] results in increased expression of SLC22A15 mRNA (PMID 27188386)
- [NOG protein co-treated with Phenylmercuric Acetate co-treated with dorsomorphin co-treated with 4-(5-benzo(1,3)dioxol-5-yl-4-pyridin-2-yl-1H-imidazol-2-yl)benzamide] results in increased expression of SLC22A23 mRNA (PMID 27188386)
- [NOG protein co-treated with Phenylmercuric Acetate co-treated with dorsomorphin co-treated with 4-(5-benzo(1,3)dioxol-5-yl-4-pyridin-2-yl-1H-imidazol-2-yl)benzamide] results in increased expression of SLC25A12 mRNA (PMID 27188386)
- [NOG protein co-treated with Phenylmercuric Acetate co-treated with dorsomorphin co-treated with 4-(5-benzo(1,3)dioxol-5-yl-4-pyridin-2-yl-1H-imidazol-2-yl)benzamide] results in increased expression of SLC25A16 mRNA (PMID 27188386)
- [NOG protein co-treated with Phenylmercuric Acetate co-treated with dorsomorphin co-treated with 4-(5-benzo(1,3)dioxol-5-yl-4-pyridin-2-yl-1H-imidazol-2-yl)benzamide] results in increased expression of SLC25A20 mRNA (PMID 27188386)
- [NOG protein co-treated with Phenylmercuric Acetate co-treated with dorsomorphin co-treated with 4-(5-benzo(1,3)dioxol-5-yl-4-pyridin-2-yl-1H-imidazol-2-yl)benzamide] results in increased expression of SLC2A12 mRNA (PMID 27188386)
- [NOG protein co-treated with Phenylmercuric Acetate co-treated with dorsomorphin co-treated with 4-(5-benzo(1,3)dioxol-5-yl-4-pyridin-2-yl-1H-imidazol-2-yl)benzamide] results in increased expression of SLC2A13 mRNA (PMID 27188386)
- [NOG protein co-treated with Phenylmercuric Acetate co-treated with dorsomorphin co-treated with 4-(5-benzo(1,3)dioxol-5-yl-4-pyridin-2-yl-1H-imidazol-2-yl)benzamide] results in increased expression of SLC2A1 mRNA (PMID 27188386)
- [NOG protein co-treated with Phenylmercuric Acetate co-treated with dorsomorphin co-treated with 4-(5-benzo(1,3)dioxol-5-yl-4-pyridin-2-yl-1H-imidazol-2-yl)benzamide] results in increased expression of SLC2A3 mRNA (PMID 27188386)
- [NOG protein co-treated with Phenylmercuric Acetate co-treated with dorsomorphin co-treated with 4-(5-benzo(1,3)dioxol-5-yl-4-pyridin-2-yl-1H-imidazol-2-yl)benzamide] results in increased expression of SLC30A10 mRNA (PMID 27188386)
- [NOG protein co-treated with Phenylmercuric Acetate co-treated with dorsomorphin co-treated with 4-(5-benzo(1,3)dioxol-5-yl-4-pyridin-2-yl-1H-imidazol-2-yl)benzamide] results in increased expression of SLC30A1 mRNA (PMID 27188386)
- [NOG protein co-treated with Phenylmercuric Acetate co-treated with dorsomorphin co-treated with 4-(5-benzo(1,3)dioxol-5-yl-4-pyridin-2-yl-1H-imidazol-2-yl)benzamide] results in increased expression of SLC30A4 mRNA (PMID 27188386)
- [NOG protein co-treated with Phenylmercuric Acetate co-treated with dorsomorphin co-treated with 4-(5-benzo(1,3)dioxol-5-yl-4-pyridin-2-yl-1H-imidazol-2-yl)benzamide] results in increased expression of SLC31A1 mRNA (PMID 27188386)
- [NOG protein co-treated with Phenylmercuric Acetate co-treated with dorsomorphin co-treated with 4-(5-benzo(1,3)dioxol-5-yl-4-pyridin-2-yl-1H-imidazol-2-yl)benzamide] results in increased expression of SLC35B3 mRNA (PMID 27188386)
- [NOG protein co-treated with Phenylmercuric Acetate co-treated with dorsomorphin co-treated with 4-(5-benzo(1,3)dioxol-5-yl-4-pyridin-2-yl-1H-imidazol-2-yl)benzamide] results in increased expression of SLC35D1 mRNA (PMID 27188386)
- [NOG protein co-treated with Phenylmercuric Acetate co-treated with dorsomorphin co-treated with 4-(5-benzo(1,3)dioxol-5-yl-4-pyridin-2-yl-1H-imidazol-2-yl)benzamide] results in increased expression of SLC35F2 mRNA (PMID 27188386)
- [NOG protein co-treated with Phenylmercuric Acetate co-treated with dorsomorphin co-treated with 4-(5-benzo(1,3)dioxol-5-yl-4-pyridin-2-yl-1H-imidazol-2-yl)benzamide] results in increased expression of SLC35F6 mRNA (PMID 27188386)
- [NOG protein co-treated with Phenylmercuric Acetate co-treated with dorsomorphin co-treated with 4-(5-benzo(1,3)dioxol-5-yl-4-pyridin-2-yl-1H-imidazol-2-yl)benzamide] results in increased expression of SLC35G2 mRNA (PMID 27188386)
- [NOG protein co-treated with Phenylmercuric Acetate co-treated with dorsomorphin co-treated with 4-(5-benzo(1,3)dioxol-5-yl-4-pyridin-2-yl-1H-imidazol-2-yl)benzamide] results in increased expression of SLC38A10 mRNA (PMID 27188386)
- [NOG protein co-treated with Phenylmercuric Acetate co-treated with dorsomorphin co-treated with 4-(5-benzo(1,3)dioxol-5-yl-4-pyridin-2-yl-1H-imidazol-2-yl)benzamide] results in increased expression of SLC38A6 mRNA (PMID 27188386)
- [NOG protein co-treated with Phenylmercuric Acetate co-treated with dorsomorphin co-treated with 4-(5-benzo(1,3)dioxol-5-yl-4-pyridin-2-yl-1H-imidazol-2-yl)benzamide] results in increased expression of SLC39A8 mRNA (PMID 27188386)
- [NOG protein co-treated with Phenylmercuric Acetate co-treated with dorsomorphin co-treated with 4-(5-benzo(1,3)dioxol-5-yl-4-pyridin-2-yl-1H-imidazol-2-yl)benzamide] results in increased expression of SLC3A2 mRNA (PMID 27188386)
- [NOG protein co-treated with Phenylmercuric Acetate co-treated with dorsomorphin co-treated with 4-(5-benzo(1,3)dioxol-5-yl-4-pyridin-2-yl-1H-imidazol-2-yl)benzamide] results in increased expression of SLC40A1 mRNA (PMID 27188386)
- [NOG protein co-treated with Phenylmercuric Acetate co-treated with dorsomorphin co-treated with 4-(5-benzo(1,3)dioxol-5-yl-4-pyridin-2-yl-1H-imidazol-2-yl)benzamide] results in increased expression of SLC44A3 mRNA (PMID 27188386)
- [NOG protein co-treated with Phenylmercuric Acetate co-treated with dorsomorphin co-treated with 4-(5-benzo(1,3)dioxol-5-yl-4-pyridin-2-yl-1H-imidazol-2-yl)benzamide] results in increased expression of SLC46A1 mRNA (PMID 27188386)
- [NOG protein co-treated with Phenylmercuric Acetate co-treated with dorsomorphin co-treated with 4-(5-benzo(1,3)dioxol-5-yl-4-pyridin-2-yl-1H-imidazol-2-yl)benzamide] results in increased expression of SLC46A3 mRNA (PMID 27188386)
- [NOG protein co-treated with Phenylmercuric Acetate co-treated with dorsomorphin co-treated with 4-(5-benzo(1,3)dioxol-5-yl-4-pyridin-2-yl-1H-imidazol-2-yl)benzamide] results in increased expression of SLC5A3 mRNA (PMID 27188386)
- [NOG protein co-treated with Phenylmercuric Acetate co-treated with dorsomorphin co-treated with 4-(5-benzo(1,3)dioxol-5-yl-4-pyridin-2-yl-1H-imidazol-2-yl)benzamide] results in increased expression of SLC7A11 mRNA (PMID 27188386)
- [NOG protein co-treated with Phenylmercuric Acetate co-treated with dorsomorphin co-treated with 4-(5-benzo(1,3)dioxol-5-yl-4-pyridin-2-yl-1H-imidazol-2-yl)benzamide] results in increased expression of SLC7A2 mRNA (PMID 27188386)
- [NOG protein co-treated with Phenylmercuric Acetate co-treated with dorsomorphin co-treated with 4-(5-benzo(1,3)dioxol-5-yl-4-pyridin-2-yl-1H-imidazol-2-yl)benzamide] results in increased expression of SLC7A5 mRNA (PMID 27188386)
- [NOG protein co-treated with Phenylmercuric Acetate co-treated with dorsomorphin co-treated with 4-(5-benzo(1,3)dioxol-5-yl-4-pyridin-2-yl-1H-imidazol-2-yl)benzamide] results in increased expression of SLC7A6 mRNA (PMID 27188386)
- [NOG protein co-treated with Phenylmercuric Acetate co-treated with dorsomorphin co-treated with 4-(5-benzo(1,3)dioxol-5-yl-4-pyridin-2-yl-1H-imidazol-2-yl)benzamide] results in increased expression of SLC7A7 mRNA (PMID 27188386)
- [NOG protein co-treated with Phenylmercuric Acetate co-treated with dorsomorphin co-treated with 4-(5-benzo(1,3)dioxol-5-yl-4-pyridin-2-yl-1H-imidazol-2-yl)benzamide] results in increased expression of SLC9D1 mRNA (PMID 27188386)
- [NOG protein co-treated with Phenylmercuric Acetate co-treated with dorsomorphin co-treated with 4-(5-benzo(1,3)dioxol-5-yl-4-pyridin-2-yl-1H-imidazol-2-yl)benzamide] results in increased expression of SLCO4C1 mRNA (PMID 27188386)
- [NOG protein co-treated with Phenylmercuric Acetate co-treated with dorsomorphin co-treated with 4-(5-benzo(1,3)dioxol-5-yl-4-pyridin-2-yl-1H-imidazol-2-yl)benzamide] results in increased expression of SLFN12 mRNA (PMID 27188386)
- [NOG protein co-treated with Phenylmercuric Acetate co-treated with dorsomorphin co-treated with 4-(5-benzo(1,3)dioxol-5-yl-4-pyridin-2-yl-1H-imidazol-2-yl)benzamide] results in increased expression of SLFN5 mRNA (PMID 27188386)
- [NOG protein co-treated with Phenylmercuric Acetate co-treated with dorsomorphin co-treated with 4-(5-benzo(1,3)dioxol-5-yl-4-pyridin-2-yl-1H-imidazol-2-yl)benzamide] results in increased expression of SLIT2 mRNA (PMID 27188386)
- [NOG protein co-treated with Phenylmercuric Acetate co-treated with dorsomorphin co-treated with 4-(5-benzo(1,3)dioxol-5-yl-4-pyridin-2-yl-1H-imidazol-2-yl)benzamide] results in increased expression of SLIT3 mRNA (PMID 27188386)
- [NOG protein co-treated with Phenylmercuric Acetate co-treated with dorsomorphin co-treated with 4-(5-benzo(1,3)dioxol-5-yl-4-pyridin-2-yl-1H-imidazol-2-yl)benzamide] results in increased expression of SLITRK3 mRNA (PMID 27188386)
- [NOG protein co-treated with Phenylmercuric Acetate co-treated with dorsomorphin co-treated with 4-(5-benzo(1,3)dioxol-5-yl-4-pyridin-2-yl-1H-imidazol-2-yl)benzamide] results in increased expression of SMAD9 mRNA (PMID 27188386)
- [NOG protein co-treated with Phenylmercuric Acetate co-treated with dorsomorphin co-treated with 4-(5-benzo(1,3)dioxol-5-yl-4-pyridin-2-yl-1H-imidazol-2-yl)benzamide] results in increased expression of SMAGP mRNA (PMID 27188386)
- [NOG protein co-treated with Phenylmercuric Acetate co-treated with dorsomorphin co-treated with 4-(5-benzo(1,3)dioxol-5-yl-4-pyridin-2-yl-1H-imidazol-2-yl)benzamide] results in increased expression of SMARCA2 mRNA (PMID 27188386)
- [NOG protein co-treated with Phenylmercuric Acetate co-treated with dorsomorphin co-treated with 4-(5-benzo(1,3)dioxol-5-yl-4-pyridin-2-yl-1H-imidazol-2-yl)benzamide] results in increased expression of SMOC2 mRNA (PMID 27188386)
- [NOG protein co-treated with Phenylmercuric Acetate co-treated with dorsomorphin co-treated with 4-(5-benzo(1,3)dioxol-5-yl-4-pyridin-2-yl-1H-imidazol-2-yl)benzamide] results in increased expression of SMPDL3A mRNA (PMID 27188386)
- [NOG protein co-treated with Phenylmercuric Acetate co-treated with dorsomorphin co-treated with 4-(5-benzo(1,3)dioxol-5-yl-4-pyridin-2-yl-1H-imidazol-2-yl)benzamide] results in increased expression of SMYD2 mRNA (PMID 27188386)
- [NOG protein co-treated with Phenylmercuric Acetate co-treated with dorsomorphin co-treated with 4-(5-benzo(1,3)dioxol-5-yl-4-pyridin-2-yl-1H-imidazol-2-yl)benzamide] results in increased expression of SNAI2 mRNA (PMID 27188386)
- [NOG protein co-treated with Phenylmercuric Acetate co-treated with dorsomorphin co-treated with 4-(5-benzo(1,3)dioxol-5-yl-4-pyridin-2-yl-1H-imidazol-2-yl)benzamide] results in increased expression of SNAP23 mRNA (PMID 27188386)
- [NOG protein co-treated with Phenylmercuric Acetate co-treated with dorsomorphin co-treated with 4-(5-benzo(1,3)dioxol-5-yl-4-pyridin-2-yl-1H-imidazol-2-yl)benzamide] results in increased expression of SNAP25 mRNA (PMID 27188386)
- [NOG protein co-treated with Phenylmercuric Acetate co-treated with dorsomorphin co-treated with 4-(5-benzo(1,3)dioxol-5-yl-4-pyridin-2-yl-1H-imidazol-2-yl)benzamide] results in increased expression of SNHG12 mRNA (PMID 27188386)
- [NOG protein co-treated with Phenylmercuric Acetate co-treated with dorsomorphin co-treated with 4-(5-benzo(1,3)dioxol-5-yl-4-pyridin-2-yl-1H-imidazol-2-yl)benzamide] results in increased expression of SNX18 mRNA (PMID 27188386)
- [NOG protein co-treated with Phenylmercuric Acetate co-treated with dorsomorphin co-treated with 4-(5-benzo(1,3)dioxol-5-yl-4-pyridin-2-yl-1H-imidazol-2-yl)benzamide] results in increased expression of SOCS2 mRNA (PMID 27188386)
- [NOG protein co-treated with Phenylmercuric Acetate co-treated with dorsomorphin co-treated with 4-(5-benzo(1,3)dioxol-5-yl-4-pyridin-2-yl-1H-imidazol-2-yl)benzamide] results in increased expression of SOCS3 mRNA (PMID 27188386)
- [NOG protein co-treated with Phenylmercuric Acetate co-treated with dorsomorphin co-treated with 4-(5-benzo(1,3)dioxol-5-yl-4-pyridin-2-yl-1H-imidazol-2-yl)benzamide] results in increased expression of SORBS2 mRNA (PMID 27188386)
- [NOG protein co-treated with Phenylmercuric Acetate co-treated with dorsomorphin co-treated with 4-(5-benzo(1,3)dioxol-5-yl-4-pyridin-2-yl-1H-imidazol-2-yl)benzamide] results in increased expression of SOST mRNA (PMID 27188386)
- [NOG protein co-treated with Phenylmercuric Acetate co-treated with dorsomorphin co-treated with 4-(5-benzo(1,3)dioxol-5-yl-4-pyridin-2-yl-1H-imidazol-2-yl)benzamide] results in increased expression of SOX17 mRNA (PMID 27188386)
- [NOG protein co-treated with Phenylmercuric Acetate co-treated with dorsomorphin co-treated with 4-(5-benzo(1,3)dioxol-5-yl-4-pyridin-2-yl-1H-imidazol-2-yl)benzamide] results in increased expression of SP6 mRNA (PMID 27188386)
- [NOG protein co-treated with Phenylmercuric Acetate co-treated with dorsomorphin co-treated with 4-(5-benzo(1,3)dioxol-5-yl-4-pyridin-2-yl-1H-imidazol-2-yl)benzamide] results in increased expression of SPAG1 mRNA (PMID 27188386)
- [NOG protein co-treated with Phenylmercuric Acetate co-treated with dorsomorphin co-treated with 4-(5-benzo(1,3)dioxol-5-yl-4-pyridin-2-yl-1H-imidazol-2-yl)benzamide] results in increased expression of SPANXC mRNA (PMID 27188386)
- [NOG protein co-treated with Phenylmercuric Acetate co-treated with dorsomorphin co-treated with 4-(5-benzo(1,3)dioxol-5-yl-4-pyridin-2-yl-1H-imidazol-2-yl)benzamide] results in increased expression of SPARC mRNA (PMID 27188386)
- [NOG protein co-treated with Phenylmercuric Acetate co-treated with dorsomorphin co-treated with 4-(5-benzo(1,3)dioxol-5-yl-4-pyridin-2-yl-1H-imidazol-2-yl)benzamide] results in increased expression of SPATA18 mRNA (PMID 27188386)
- [NOG protein co-treated with Phenylmercuric Acetate co-treated with dorsomorphin co-treated with 4-(5-benzo(1,3)dioxol-5-yl-4-pyridin-2-yl-1H-imidazol-2-yl)benzamide] results in increased expression of SPATS2L mRNA (PMID 27188386)
- [NOG protein co-treated with Phenylmercuric Acetate co-treated with dorsomorphin co-treated with 4-(5-benzo(1,3)dioxol-5-yl-4-pyridin-2-yl-1H-imidazol-2-yl)benzamide] results in increased expression of SPCS3 mRNA (PMID 27188386)
- [NOG protein co-treated with Phenylmercuric Acetate co-treated with dorsomorphin co-treated with 4-(5-benzo(1,3)dioxol-5-yl-4-pyridin-2-yl-1H-imidazol-2-yl)benzamide] results in increased expression of SPHK1 mRNA (PMID 27188386)
- [NOG protein co-treated with Phenylmercuric Acetate co-treated with dorsomorphin co-treated with 4-(5-benzo(1,3)dioxol-5-yl-4-pyridin-2-yl-1H-imidazol-2-yl)benzamide] results in increased expression of SPINK1 mRNA (PMID 27188386)
- [NOG protein co-treated with Phenylmercuric Acetate co-treated with dorsomorphin co-treated with 4-(5-benzo(1,3)dioxol-5-yl-4-pyridin-2-yl-1H-imidazol-2-yl)benzamide] results in increased expression of SPOCK3 mRNA (PMID 27188386)
- [NOG protein co-treated with Phenylmercuric Acetate co-treated with dorsomorphin co-treated with 4-(5-benzo(1,3)dioxol-5-yl-4-pyridin-2-yl-1H-imidazol-2-yl)benzamide] results in increased expression of SPP1 mRNA (PMID 27188386)
- [NOG protein co-treated with Phenylmercuric Acetate co-treated with dorsomorphin co-treated with 4-(5-benzo(1,3)dioxol-5-yl-4-pyridin-2-yl-1H-imidazol-2-yl)benzamide] results in increased expression of SPPL2A mRNA (PMID 27188386)
- [NOG protein co-treated with Phenylmercuric Acetate co-treated with dorsomorphin co-treated with 4-(5-benzo(1,3)dioxol-5-yl-4-pyridin-2-yl-1H-imidazol-2-yl)benzamide] results in increased expression of SPRY4 mRNA (PMID 27188386)
- [NOG protein co-treated with Phenylmercuric Acetate co-treated with dorsomorphin co-treated with 4-(5-benzo(1,3)dioxol-5-yl-4-pyridin-2-yl-1H-imidazol-2-yl)benzamide] results in increased expression of SPSB4 mRNA (PMID 27188386)
- [NOG protein co-treated with Phenylmercuric Acetate co-treated with dorsomorphin co-treated with 4-(5-benzo(1,3)dioxol-5-yl-4-pyridin-2-yl-1H-imidazol-2-yl)benzamide] results in increased expression of SPTLC3 mRNA (PMID 27188386)
- [NOG protein co-treated with Phenylmercuric Acetate co-treated with dorsomorphin co-treated with 4-(5-benzo(1,3)dioxol-5-yl-4-pyridin-2-yl-1H-imidazol-2-yl)benzamide] results in increased expression of SPX mRNA (PMID 27188386)
- [NOG protein co-treated with Phenylmercuric Acetate co-treated with dorsomorphin co-treated with 4-(5-benzo(1,3)dioxol-5-yl-4-pyridin-2-yl-1H-imidazol-2-yl)benzamide] results in increased expression of SQSTM1 mRNA (PMID 27188386)
- [NOG protein co-treated with Phenylmercuric Acetate co-treated with dorsomorphin co-treated with 4-(5-benzo(1,3)dioxol-5-yl-4-pyridin-2-yl-1H-imidazol-2-yl)benzamide] results in increased expression of SRPX2 mRNA (PMID 27188386)
- [NOG protein co-treated with Phenylmercuric Acetate co-treated with dorsomorphin co-treated with 4-(5-benzo(1,3)dioxol-5-yl-4-pyridin-2-yl-1H-imidazol-2-yl)benzamide] results in increased expression of SRSF4 mRNA (PMID 27188386)
- [NOG protein co-treated with Phenylmercuric Acetate co-treated with dorsomorphin co-treated with 4-(5-benzo(1,3)dioxol-5-yl-4-pyridin-2-yl-1H-imidazol-2-yl)benzamide] results in increased expression of SRXN1 mRNA (PMID 27188386)
- [NOG protein co-treated with Phenylmercuric Acetate co-treated with dorsomorphin co-treated with 4-(5-benzo(1,3)dioxol-5-yl-4-pyridin-2-yl-1H-imidazol-2-yl)benzamide] results in increased expression of SS18 mRNA (PMID 27188386)
- [NOG protein co-treated with Phenylmercuric Acetate co-treated with dorsomorphin co-treated with 4-(5-benzo(1,3)dioxol-5-yl-4-pyridin-2-yl-1H-imidazol-2-yl)benzamide] results in increased expression of SSPN mRNA (PMID 27188386)
- [NOG protein co-treated with Phenylmercuric Acetate co-treated with dorsomorphin co-treated with 4-(5-benzo(1,3)dioxol-5-yl-4-pyridin-2-yl-1H-imidazol-2-yl)benzamide] results in increased expression of SSR1 mRNA (PMID 27188386)
- [NOG protein co-treated with Phenylmercuric Acetate co-treated with dorsomorphin co-treated with 4-(5-benzo(1,3)dioxol-5-yl-4-pyridin-2-yl-1H-imidazol-2-yl)benzamide] results in increased expression of SST mRNA (PMID 27188386)
- [NOG protein co-treated with Phenylmercuric Acetate co-treated with dorsomorphin co-treated with 4-(5-benzo(1,3)dioxol-5-yl-4-pyridin-2-yl-1H-imidazol-2-yl)benzamide] results in increased expression of SSX1 mRNA (PMID 27188386)
- [NOG protein co-treated with Phenylmercuric Acetate co-treated with dorsomorphin co-treated with 4-(5-benzo(1,3)dioxol-5-yl-4-pyridin-2-yl-1H-imidazol-2-yl)benzamide] results in increased expression of ST14 mRNA (PMID 27188386)
- [NOG protein co-treated with Phenylmercuric Acetate co-treated with dorsomorphin co-treated with 4-(5-benzo(1,3)dioxol-5-yl-4-pyridin-2-yl-1H-imidazol-2-yl)benzamide] results in increased expression of ST20-AS1 mRNA (PMID 27188386)
- [NOG protein co-treated with Phenylmercuric Acetate co-treated with dorsomorphin co-treated with 4-(5-benzo(1,3)dioxol-5-yl-4-pyridin-2-yl-1H-imidazol-2-yl)benzamide] results in increased expression of ST3GAL1 mRNA (PMID 27188386)
- [NOG protein co-treated with Phenylmercuric Acetate co-treated with dorsomorphin co-treated with 4-(5-benzo(1,3)dioxol-5-yl-4-pyridin-2-yl-1H-imidazol-2-yl)benzamide] results in increased expression of ST6GALNAC1 mRNA (PMID 27188386)
- [NOG protein co-treated with Phenylmercuric Acetate co-treated with dorsomorphin co-treated with 4-(5-benzo(1,3)dioxol-5-yl-4-pyridin-2-yl-1H-imidazol-2-yl)benzamide] results in increased expression of ST6GALNAC2 mRNA (PMID 27188386)
- [NOG protein co-treated with Phenylmercuric Acetate co-treated with dorsomorphin co-treated with 4-(5-benzo(1,3)dioxol-5-yl-4-pyridin-2-yl-1H-imidazol-2-yl)benzamide] results in increased expression of ST7L mRNA (PMID 27188386)
- [NOG protein co-treated with Phenylmercuric Acetate co-treated with dorsomorphin co-treated with 4-(5-benzo(1,3)dioxol-5-yl-4-pyridin-2-yl-1H-imidazol-2-yl)benzamide] results in increased expression of ST7 mRNA (PMID 27188386)
- [NOG protein co-treated with Phenylmercuric Acetate co-treated with dorsomorphin co-treated with 4-(5-benzo(1,3)dioxol-5-yl-4-pyridin-2-yl-1H-imidazol-2-yl)benzamide] results in increased expression of ST8SIA4 mRNA (PMID 27188386)
- [NOG protein co-treated with Phenylmercuric Acetate co-treated with dorsomorphin co-treated with 4-(5-benzo(1,3)dioxol-5-yl-4-pyridin-2-yl-1H-imidazol-2-yl)benzamide] results in increased expression of STAM2 mRNA (PMID 27188386)
- [NOG protein co-treated with Phenylmercuric Acetate co-treated with dorsomorphin co-treated with 4-(5-benzo(1,3)dioxol-5-yl-4-pyridin-2-yl-1H-imidazol-2-yl)benzamide] results in increased expression of STAP2 mRNA (PMID 27188386)
- [NOG protein co-treated with Phenylmercuric Acetate co-treated with dorsomorphin co-treated with 4-(5-benzo(1,3)dioxol-5-yl-4-pyridin-2-yl-1H-imidazol-2-yl)benzamide] results in increased expression of STAT1 mRNA (PMID 27188386)
- [NOG protein co-treated with Phenylmercuric Acetate co-treated with dorsomorphin co-treated with 4-(5-benzo(1,3)dioxol-5-yl-4-pyridin-2-yl-1H-imidazol-2-yl)benzamide] results in increased expression of STC2 mRNA (PMID 27188386)
- [NOG protein co-treated with Phenylmercuric Acetate co-treated with dorsomorphin co-treated with 4-(5-benzo(1,3)dioxol-5-yl-4-pyridin-2-yl-1H-imidazol-2-yl)benzamide] results in increased expression of STEAP1B mRNA (PMID 27188386)
- [NOG protein co-treated with Phenylmercuric Acetate co-treated with dorsomorphin co-treated with 4-(5-benzo(1,3)dioxol-5-yl-4-pyridin-2-yl-1H-imidazol-2-yl)benzamide] results in increased expression of STEAP1 mRNA (PMID 27188386)
- [NOG protein co-treated with Phenylmercuric Acetate co-treated with dorsomorphin co-treated with 4-(5-benzo(1,3)dioxol-5-yl-4-pyridin-2-yl-1H-imidazol-2-yl)benzamide] results in increased expression of STEAP3 mRNA (PMID 27188386)
- [NOG protein co-treated with Phenylmercuric Acetate co-treated with dorsomorphin co-treated with 4-(5-benzo(1,3)dioxol-5-yl-4-pyridin-2-yl-1H-imidazol-2-yl)benzamide] results in increased expression of STK17A mRNA (PMID 27188386)
- [NOG protein co-treated with Phenylmercuric Acetate co-treated with dorsomorphin co-treated with 4-(5-benzo(1,3)dioxol-5-yl-4-pyridin-2-yl-1H-imidazol-2-yl)benzamide] results in increased expression of STOML3 mRNA (PMID 27188386)
- [NOG protein co-treated with Phenylmercuric Acetate co-treated with dorsomorphin co-treated with 4-(5-benzo(1,3)dioxol-5-yl-4-pyridin-2-yl-1H-imidazol-2-yl)benzamide] results in increased expression of STON2 mRNA (PMID 27188386)
- [NOG protein co-treated with Phenylmercuric Acetate co-treated with dorsomorphin co-treated with 4-(5-benzo(1,3)dioxol-5-yl-4-pyridin-2-yl-1H-imidazol-2-yl)benzamide] results in increased expression of STRN mRNA (PMID 27188386)
- [NOG protein co-treated with Phenylmercuric Acetate co-treated with dorsomorphin co-treated with 4-(5-benzo(1,3)dioxol-5-yl-4-pyridin-2-yl-1H-imidazol-2-yl)benzamide] results in increased expression of STS mRNA (PMID 27188386)
- [NOG protein co-treated with Phenylmercuric Acetate co-treated with dorsomorphin co-treated with 4-(5-benzo(1,3)dioxol-5-yl-4-pyridin-2-yl-1H-imidazol-2-yl)benzamide] results in increased expression of STX3 mRNA (PMID 27188386)
- [NOG protein co-treated with Phenylmercuric Acetate co-treated with dorsomorphin co-treated with 4-(5-benzo(1,3)dioxol-5-yl-4-pyridin-2-yl-1H-imidazol-2-yl)benzamide] results in increased expression of STXBP5 mRNA (PMID 27188386)
- [NOG protein co-treated with Phenylmercuric Acetate co-treated with dorsomorphin co-treated with 4-(5-benzo(1,3)dioxol-5-yl-4-pyridin-2-yl-1H-imidazol-2-yl)benzamide] results in increased expression of STXBP6 mRNA (PMID 27188386)
- [NOG protein co-treated with Phenylmercuric Acetate co-treated with dorsomorphin co-treated with 4-(5-benzo(1,3)dioxol-5-yl-4-pyridin-2-yl-1H-imidazol-2-yl)benzamide] results in increased expression of STYK1 mRNA (PMID 27188386)
- [NOG protein co-treated with Phenylmercuric Acetate co-treated with dorsomorphin co-treated with 4-(5-benzo(1,3)dioxol-5-yl-4-pyridin-2-yl-1H-imidazol-2-yl)benzamide] results in increased expression of SULF2 mRNA (PMID 27188386)
- [NOG protein co-treated with Phenylmercuric Acetate co-treated with dorsomorphin co-treated with 4-(5-benzo(1,3)dioxol-5-yl-4-pyridin-2-yl-1H-imidazol-2-yl)benzamide] results in increased expression of SULT1A1 mRNA (PMID 27188386)
- [NOG protein co-treated with Phenylmercuric Acetate co-treated with dorsomorphin co-treated with 4-(5-benzo(1,3)dioxol-5-yl-4-pyridin-2-yl-1H-imidazol-2-yl)benzamide] results in increased expression of SULT1A2 mRNA (PMID 27188386)
- [NOG protein co-treated with Phenylmercuric Acetate co-treated with dorsomorphin co-treated with 4-(5-benzo(1,3)dioxol-5-yl-4-pyridin-2-yl-1H-imidazol-2-yl)benzamide] results in increased expression of SULT1C2 mRNA (PMID 27188386)
- [NOG protein co-treated with Phenylmercuric Acetate co-treated with dorsomorphin co-treated with 4-(5-benzo(1,3)dioxol-5-yl-4-pyridin-2-yl-1H-imidazol-2-yl)benzamide] results in increased expression of SULT1C4 mRNA (PMID 27188386)
- [NOG protein co-treated with Phenylmercuric Acetate co-treated with dorsomorphin co-treated with 4-(5-benzo(1,3)dioxol-5-yl-4-pyridin-2-yl-1H-imidazol-2-yl)benzamide] results in increased expression of SV2C mRNA (PMID 27188386)
- [NOG protein co-treated with Phenylmercuric Acetate co-treated with dorsomorphin co-treated with 4-(5-benzo(1,3)dioxol-5-yl-4-pyridin-2-yl-1H-imidazol-2-yl)benzamide] results in increased expression of SVEP1 mRNA (PMID 27188386)
- [NOG protein co-treated with Phenylmercuric Acetate co-treated with dorsomorphin co-treated with 4-(5-benzo(1,3)dioxol-5-yl-4-pyridin-2-yl-1H-imidazol-2-yl)benzamide] results in increased expression of SVIL mRNA (PMID 27188386)
- [NOG protein co-treated with Phenylmercuric Acetate co-treated with dorsomorphin co-treated with 4-(5-benzo(1,3)dioxol-5-yl-4-pyridin-2-yl-1H-imidazol-2-yl)benzamide] results in increased expression of SVIP mRNA (PMID 27188386)
- [NOG protein co-treated with Phenylmercuric Acetate co-treated with dorsomorphin co-treated with 4-(5-benzo(1,3)dioxol-5-yl-4-pyridin-2-yl-1H-imidazol-2-yl)benzamide] results in increased expression of SYBU mRNA (PMID 27188386)
- [NOG protein co-treated with Phenylmercuric Acetate co-treated with dorsomorphin co-treated with 4-(5-benzo(1,3)dioxol-5-yl-4-pyridin-2-yl-1H-imidazol-2-yl)benzamide] results in increased expression of SYK mRNA (PMID 27188386)
- [NOG protein co-treated with Phenylmercuric Acetate co-treated with dorsomorphin co-treated with 4-(5-benzo(1,3)dioxol-5-yl-4-pyridin-2-yl-1H-imidazol-2-yl)benzamide] results in increased expression of SYNE1 mRNA (PMID 27188386)
- [NOG protein co-treated with Phenylmercuric Acetate co-treated with dorsomorphin co-treated with 4-(5-benzo(1,3)dioxol-5-yl-4-pyridin-2-yl-1H-imidazol-2-yl)benzamide] results in increased expression of SYNE3 mRNA (PMID 27188386)
- [NOG protein co-treated with Phenylmercuric Acetate co-treated with dorsomorphin co-treated with 4-(5-benzo(1,3)dioxol-5-yl-4-pyridin-2-yl-1H-imidazol-2-yl)benzamide] results in increased expression of SYNGR1 mRNA (PMID 27188386)
- [NOG protein co-treated with Phenylmercuric Acetate co-treated with dorsomorphin co-treated with 4-(5-benzo(1,3)dioxol-5-yl-4-pyridin-2-yl-1H-imidazol-2-yl)benzamide] results in increased expression of SYNJ2 mRNA (PMID 27188386)
- [NOG protein co-treated with Phenylmercuric Acetate co-treated with dorsomorphin co-treated with 4-(5-benzo(1,3)dioxol-5-yl-4-pyridin-2-yl-1H-imidazol-2-yl)benzamide] results in increased expression of SYNM mRNA (PMID 27188386)
- [NOG protein co-treated with Phenylmercuric Acetate co-treated with dorsomorphin co-treated with 4-(5-benzo(1,3)dioxol-5-yl-4-pyridin-2-yl-1H-imidazol-2-yl)benzamide] results in increased expression of SYTL5 mRNA (PMID 27188386)
